Compound: Epithionitrile
KEGG compound C22637

## Reactions
- N-(Sulfonatooxy)alkenimidothioic acid <=> Epithionitrile + Sulfate (R13129, EC 4.8.1.6)

## Pathways
- Glucosinolate biosynthesis (map00966)
